adenosine 5'-phosphoramidate biosynthesis

Organisms with evidence: Chlorella pyrenoidosa, Dictyostelium discoideum, Euglena gracilis, Hordeum vulgare, Spinacia oleracea
Source: MetaCyc

Identifier: PWY-6794
Pathway class: Purine Nucleotide Biosynthesis
Expected taxonomic range: cellular organisms
Expected taxonomic range: cellular organisms
References: PMID 6274307, 7306093, 21403921

Summary:
Adenosine 5'-phosphoramidate is a natural but uncommon nucleotide that was discovered in Chlorella pyrenoidosa cells [PMID 7306093]. The biochemistry of this compound is poorly understood.

A study that looked for the compound in cell extracts found it in a range of organisms including Chlorella pyrenoidosa, Euglena gracilis, Spinacia oleracea, Hordeum vulgare, Dictyostelium discoideum and Escherichia coli [PMID 6274307].

An enzyme that catalyzes the formation of adenosine 5'-phosphoramidate from adenosine 5'-phosphosulfate and ammonia was purified and characterized from chlorella cells [PMID 6274307].

The degradation of adenosine 5'-phosphoramidate has been studied in yellow Lupin ( Lupinus luteus) by using the nucleotide analog adenosine 5'-phosphorothioate. The study showed that the lupin adenosine 5'-phosphoramidase splits the P-S bond in adenosine 5'-phosphorothioate, similarly to the action of HINT4 proteins in Arabidopsis [PMID 21403921].

Steps:
1. adenosine 5'-phosphosulfate + ammonium => adenosine 5'-phosphoramidate + sulfate + 2 H+ (EC 2.7.7.51; 2.7.7.51-RXN)
   enzyme: adenylyl sulphate:ammonia adenylyltransferase, gene not recorded
